Organism: Plasmodium falciparum 3D7
Source: Malaria Parasite Metabolic Pathways (MPMP)

Proteins in the map:
- 13 kda ribonucleoprotein-associated protein, putative: PF3D7_1123900
- Acf1: PF3D7_0110700 (chromatin assembly factor 1 subunit c, putative; caf1c; rbap48); PF3D7_1329300 (chromatin assembly factor 1 subunit, putative); PF3D7_1433300 (histone-binding protein rbbp7, putative,)
- ADP ribosylation factor: PF3D7_0920500 (ADP-ribosylation factor, putative); PF3D7_1020900 (ADP-ribosylation factor 1); PF3D7_1034700 (ADP-ribosylation factor, putative); PF3D7_1316200 (ADP-ribosylation factor, putative); PF3D7_1442000 (ADP-ribosylation factor, putative)
- ASF: PF3D7_1224500 (histone chaperone ASF1); PF3D7_1441400 (FACT complex subunit SSRP1, putative)
- Brg1: PF3D7_1103600 (actin-like protein, putative)
- CAF-1: PF3D7_0501800 (chromatin assembly factor 1 subunit a CAF1A)
- CHD1 (EC 3.6.4.12): PF3D7_1023900 (SNF2 helicase, putative chromodomain-helicase-DNA-binding protein 1 homolog, putative)
- FACT: PF3D7_0517400 (FACT complex subunit SPT16, putative); PF3D7_1441400 (FACT complex subunit SSRP1, putative)
- H2A: PF3D7_0617800 (histone H2A)
- H2A.Z: PF3D7_0320900
- H2B: PF3D7_0714000 (histone H2B variant); PF3D7_1105100 (histone H2B)
- H3: PF3D7_0610400 (histone H3); PF3D7_1333700 (histone H3-like centromeric protein CSE4)
- H4: PF3D7_1105000 (histone H4)
- Heterochromatin-associated Protein 1: PF3D7_1220900 (heterochromatin protein 1)
- High mobility group protein: PF3D7_0817900 (high mobility group protein B2); PF3D7_1202900 (high mobility group protein B1); PF3D7_1205800 (high mobility group protein B3, putative); PF3D7_1359200 (high mobility group protein B4, putative)
- ISWI (EC 3.6.4.12): PF3D7_0624600 (iswi chromatin-remodeling complex atpase)
- NAP: PF3D7_0919000 (nucleosome assembly protein); PF3D7_1203700 (nucleosome assembly protein)
- NuA4 (EC 2.3.1.48): PF3D7_1118600 (histone acetyltransferase)
- SIP2: PF3D7_0604100 (SPE2-interacting protein transcription factor with AP2 domain(s))
- SNF2 helicase (EC 3.6.4.13): PF3D7_0216000 (DEAD/DEAH box helicase, putative)
- SNF2 helicase (EC 3.6.4.12): PF3D7_0818700 (DNA helicase, putative); PF3D7_1023900 (SNF2 helicase, putative chromodomain-helicase-DNA-binding protein 1 homolog, putative); PF3D7_1357500 (DNA helicase, putative)
- SNF2 helicase: PF3D7_0820000 (helicase SRCAP, putative Snf2-related CBP activator, putative); PF3D7_1104200 (chromatin remodeling protein)
- Snf2H: PF3D7_1104200 (chromatin remodeling protein)
- SWI/SNF-related matrix-associated actin-dependent regulator of chromatin: PF3D7_0611400 (swi/snf-related matrix-associated actin-dependent regulator of chromatin)

This is the pathway Nucleosome assembly and regulation

Category: Genetic Information Processing > Chromosome structure (Mitosis and Chromosome Separation)
